Pathway figure: Hypothesis of adolescent chronic alcohol consumption effect on SPIF gene down regulation in the dilated cardiomyopathy signaling pathway
Paper: Chronic alcohol consumption from adolescence-to-adulthood in mice - hypothalamic gene expression changes in the dilated cardiomyopathy signaling pathway. Hong Zou, et al. BMC Neurosci. 2014;15:61-61. PMC4027996, Figure 5

Caption: Hypothesis of adolescent chronic alcohol consumption effect on SPIF gene down regulation in the dilated cardiomyopathy signaling pathway. Diagram was adapted from KEGG pathway (http://www.genome.jp/kegg/) [] for dilated cardiomyopathy (DCM), showing the β1AR-DHPR-Ca2+ branch of the DCM pathway. Adolescent chronic alcohol consumption is hypothesized to result in the down regulation of SPIF genes (marked with grey color and solid down arrows), including β1-adrenergic receptor (Adrb1), Gs protein (Gnas), adenylyl cyclase 1 (Adcy1), and dihydropyridine receptor/L-type calcium channel (Cacna1d). The coordinated down regulation of these SPIF genes leads to impaired intracellular Ca2+ homeostasis at the cellular level.
